# benzoxazolinate moiety biosynthesis protein SgcD5
KEGG ortholog K21176
Symbol: sgcD5

Reactions catalysed
  3-(1-Carboxyvinyloxy)anthranilate <=> 3,4-Dihydro-2-methylene-3-oxo-2H-1,4-benzoxazine-5-carboxylate (R11362)

Pathways
  Biosynthesis of enediyne antibiotics (map01059)
  Metabolic pathways (map01100)
  Biosynthesis of secondary metabolites (map01110)

Modules
  C-1027 benzoxazolinate moiety biosynthesis, chorismate => benzoxazolinyl-CoA (M00826)

Cross-references
  COG: COG1541

References
  Liu W et al. Biosynthesis of the enediyne antitumor antibiotic C-1027. Science 297:1170-3 (2002) doi:10.1126/science.1072110
  Van Lanen SG et al. Biosynthesis of the enediyne antitumor antibiotic C-1027 involves a new branching point in chorismate metabolism. Proc Natl Acad Sci U S A 105:494-9 (2008) doi:10.1073/pnas.0708750105
